DMC1 (DMC1 dosage suppressor of mck1 homolog, meiosis-specific homologous recombination (yeast))
Signalling relations curated in SPIKE. Organism: Homo sapiens.

- Interacts with: KPNA6 (IP) [PMID 16713569]; BRCA2 (Y2H) [PMID 17541404, 20400477]; RAD54B (IP) [PMID 16189514]; KPNA5 (IP) [PMID 16713569]; BEGAIN (Y2H) [PMID 16189514]